An enzyme

Reaction:
  UDP-alpha-D-galactose + myo-inositol = UDP + O-alpha-D-galactosyl-(1->3)-1D-myo-inositol

Reactions in KEGG:
  UDP-D-galactose + myo-Inositol <=> UDP + Galactinol (R06214)
  UDP-alpha-D-galactose + myo-Inositol <=> UDP + alpha-D-Galactosyl-(1->3)-1D-myo-inositol (R01192)

Substrates:
  UDP-alpha-D-galactose; myo-inositol

Products:
  UDP; O-alpha-D-galactosyl-(1->3)-1D-myo-inositol

Pathways:
  Galactose metabolism (map00052)
  Metabolic pathways (map01100)

This enzyme is inositol 3-alpha-galactosyltransferase.
EC 2.4.1.123
Class: Transferases > Glycosyltransferases > Hexosyltransferases
Systematic name: UDP-alpha-D-galactose:myo-inositol 3-alpha-D-galactosyltransferase
Also called: UDP-D-galactose:inositol galactosyltransferase; UDP-galactose:myo-inositol 1-alpha-D-galactosyltransferase; UDPgalactose:myo-inositol 1-alpha-D-galactosyltransferase; galactinol synthase; inositol 1-alpha-galactosyltransferase; uridine diphosphogalactose-inositol galactosyltransferase; GolS; UDP-galactose:myo-inositol 3-alpha-D-galactosyltransferase

Comment:
  An enzyme from plants involved in the formation of raffinose and stachyose [cf. EC 2.4.1.67 (galactinol---raffinose galactosyltransferase) and EC 2.4.1.82 (galactinol---sucrose galactosyltransferase)].

Orthologs:
  inositol 3-alpha-galactosyltransferase (GOLS, K18819): Arabidopsis GolS3, GolS2, GolS7, GolS4, GolS1, GolS6, GolS5, GolS10

History:
  EC 2.4.1.123 created 1984, modified 2003

References:
  Pharr DM et al. Partial characterization of the galactinol forming enzyme from leaves of Cucumis sativus L. Plant Sci Lett 23:25-33 (1981)
